3-methylcatechol + O2 = 2-hydroxy-6-oxo-2,4-heptadienoate + H(+)
Rhea reaction RHEA:48996

Left side:
- 3-methylcatechol: CHEBI:18404; formula C7H8O2, charge 0; SMILES Cc1cccc(O)c1O
- O2 [dioxygen]: CHEBI:15379; formula O2, charge 0; SMILES O=O
Right side:
- 2-hydroxy-6-oxo-2,4-heptadienoate: CHEBI:90887; formula C7H7O4, charge -1; SMILES CC(=O)C=CC=C(O)C(=O)[O-]
- H(+) [hydron]: CHEBI:15378; formula H, charge 1; SMILES [H+]
Reaction SMILES (left to right): CC1=C(O)C(O)=CC=C1.O=O>>CC(=O)C=CC=C(O)C(=O)[O-].[H+]
Status: approved, chemically balanced.
Cross-references: MetaCyc CATECHOL-2-3-DIOXYGENASE-RXN; KEGG R04089
Comment: Reaction catalyzed by 3-methylcatechol 2,3-dioxygenase.

Enzymes curated in Swiss-Prot (2 proteins, 2 organisms):
- Rhodococcus opacus (Nocardia opaca): clcA, 4-chlorocatechol 1,2-dioxygenase (O67987; experimental; PMID:7813460)
- Pseudomonas putida (strain ATCC 700007 / DSM 6899 / JCM 31910 / BCRC 17059 / LMG 24140 / F1): todE, 3-methylcatechol 2,3-dioxygenase (P13453)

Literature: PMID:8633871
